ginsenoside degradation II (MetaCyc pathway; reactions matched in BKMS-react)

1. ginsenoside Rb1 + H2O = ginsenoside Rd + D-glucopyranose
   enzyme: ginsenosidase type II (EC 3.2.1.B23); Sulfolobus solfataricus beta-glycosidase (EC 3.2.1.B26); ginsenoside Rb1 beta-glucosidase (EC 3.2.1.192); ginsenosidase type I (EC 3.2.1.193); 20-O-multi-glycoside ginsenosidase (EC 3.2.1.195)
   note: natural substrates
   ids: MetaCyc RXN-11132; BRENDA BR50699
2. ginsenoside Rd + H2O = ginsenoside 20(S)-Rg3 + D-glucopyranose
   enzyme: ginsenoside Rb1 beta-glucosidase (EC 3.2.1.192); ginsenosidase type I (EC 3.2.1.193); ginsenosidase type IV (EC 3.2.1.194); 20-O-multi-glycoside ginsenosidase (EC 3.2.1.195); ginsenosidase type II (EC 3.2.1.B23); no enzyme assigned
   note: natural substrates
   ids: MetaCyc RXN-11139; BRENDA BR50700,BS449953
Gene names in square brackets are Swiss-Prot proteins with that EC number.